iSbBS512_1146: Tryptophan metabolism
Organism: Shigella boydii CDC 3083-94
1 reaction and 1 gene.

- 2-Oxoglutarate + L-Tryptophan ⇌ L-Glutamate + Indolepyruvate C11H8NO3 in the cytosol. Tryptophan transaminase (EC 2.6.1.27), encoded by tyrB [SbBS512_E4541].